MNXR130837: papain

Reaction: 2-Aminobenzoyl-QSYLQ (MNXM165835) + QPYPQ-3-nitrotyrosine-PPD (MNXM168956) = 2-Aminobenzoyl-QSYLQQPYPQ-3-nitrotyrosine-PPD (MNXM165836) + H2O (WATER)
Not balanced or not checked.
EC numbers: 3.4.22; 3.4.22.2 (papain)

The same reaction in each source database:
- SABIO-RK 11836: H2O + 2-Aminobenzoyl-QSYLQQPYPQ-3-nitrotyrosine-PPD = QPYPQ-3-nitrotyrosine-PPD + 2-Aminobenzoyl-QSYLQ
